Organism: Salmonella choleraesuis (strain SC-B67)

Sub-pathway: phosphatidylethanolamine from CDP-diacylglycerol
Step 2 of 2: Phosphatidylserine decarboxylase proenzyme, gene psd (SCH_4227), UniProt Q57GM9, EC 4.1.1.65
  a 1,2-diacyl-sn-glycero-3-phospho-L-serine + H(+) = a 1,2-diacyl-sn-glycero-3-phosphoethanolamine + CO2 [RHEA:20828]
  Cofactors: pyruvate
  Location: Cell membrane; Peripheral membrane protein
  Function: Catalyzes the formation of phosphatidylethanolamine (PtdEtn) from phosphatidylserine (PtdSer).
  Evidence for the pathway: by sequence model

Pathway: phosphatidylethanolamine biosynthesis (phospholipid metabolism) in Salmonella choleraesuis (strain SC-B67).
